CTBP1-EP300-FOXO3 complex
Homo sapiens, CORUM

The CTBP1-EP300-FOXO3 complex specifically binds to the promoters of Bax and Bim and negatively regulates their expression in osteosarcoma cells.

Functions: regulation of DNA-templated transcription; regulation of apoptotic process
Cell line: U2OS cells
Purification: coimmunoprecipitation; two hybrid array
Reference: PMID 31074088

Subunits (3):
- CTBP1 (C-terminal binding protein 1): C-terminal-binding protein 1
- EP300 (EP300 lysine acetyltransferase): Histone acetyltransferase p300
- FOXO3 (forkhead box O3): Forkhead box protein O3
